TAAR3P (Homo sapiens): relations recorded in Comparative Toxicogenomics Database

TAAR3P is affected by aflatoxin B1 [PMID 27153756]; all-trans-retinoic acid [PMID 33167477]; benzo[a]pyrene [PMID 27901495]; valproic acid [PMID 29154799].